# AURKB-BIRC5-RASA1 complex

Organism: Homo sapiens
Source: CORUM
Cell line: HeLa cells
Purification: coimmunoprecipitation; pull down
Reference: PMID 11976319

The authors define this ternary complex by several protein-protein interactions. RasGAP binds to the kinase domain of Aurora and this interaction inhibits the kinase activity of AURKA and AURKB.

Subunits (3):
- AURKB (aurora kinase B): Aurora kinase B
- BIRC5 (baculoviral IAP repeat containing 5): Baculoviral IAP repeat-containing protein 5
- RASA1 (RAS p21 protein activator 1): Ras GTPase-activating protein 1

Synonyms: RasGAP-AURKB-survivin complex
Functions: mitotic cell cycle; regulation of Ras protein signal transduction; regulation of cell cycle
